Possible Homo sapiens genes, matched automatically to the figure's text: NFKB1, TGFB1, MAPK11, MAPK12, MAPK13, PIK3R6, MAPK9, MAPK8, RELA, AKT3, NFKB2, MAPK10, MAPK14, SMAD1, SMAD2, REL, SMAD4, SMAD5, SMAD3, AKT2, COL1A1, MAPK3, AKT1, SPP1, MAPK1, TGFB2, TGFB3, SMAD9, SMAD6, SMAD7, PIK3CG, PIK3R3, RELB, PIK3R5, PIK3R4, TGFBR2, FUT1, PIK3CD, PIK3CA, PIK3CB, TGFBR1

Caption: Pro-fibrogenic effects of TGF-β and OPN in activated HSC. TGF-β activates p38 MAPK and Smads in activated HSC. Smads translocate to the nucleus and regulate the expression of pro-fibrogenic genes. TGF-β-activated p38 MAPK increases Col1a1 mRNA expression and the functionality of HuR, which regulates the mRNA stability of anti-proliferative genes such as p21, and the TGF-β-induced expression of α-Sma and Tgf-β. OPN binds integrin aνβ3 and activates the PI3K-Akt-NFκB signaling pathway to up-regulate type I collagen and lower MMP13 protein expression. α-SMA, α-smooth muscle actin; Col1a1, type I(α1) collagen gene; HuR, RNA-binding protein human antigen R; NFκB, nuclear factor kappa B; p38MAPK, p38 mitogen-activated protein kinase.
Paper: Extracellular Matrix and Liver Disease. Elena Arriazu, et al. Antioxid Redox Signal. 2014 Sep 1;21(7):1078-1097. PMC4123471, FIG. 5.
Pathway figure: Extracellular Matrix and Liver Disease
